# SMDT1
Organism: Homo sapiens
Identifier: Q9H4I9
Protein name: Essential MCU regulator, mitochondrial

Regulation collected from pathway and interaction resources:
- Binding partners, no direction known: MCU [HINT, IntAct; PMID 31080062, 32494073, 32762847, 32862359, 33961781]

Intercellular roles and location: intracellular, transmembrane, transmembrane predicted